1',3'-bis-[1,2-di-(9Z,12Z-octadecadienoyl)-sn-glycero-3-phospho]-glycerol (cpd41215) in ModelSEED biochemistry

formula C81H140O17P2, charge -2; SMILES CCCCC/C=C\C/C=C\CCCCCCCC(=O)OC[C@H](COP(=O)([O-])OCC(O)COP(=O)([O-])OC[C@@H](COC(=O)CCCCCCC/C=C\C/C=C\CCCCC)OC(=O)CCCCCCC/C=C\C/C=C\CCCCC)OC(=O)CCCCCCC/C=C\C/C=C\CCCCC; InChIKey LSHJMDWWJIYXEM-XGJIDDIWSA-L

Synonyms: 1'-[1,2-dilinoleoyl-sn-glycero-3-phospho]-3'-[1,2-dilinoleoyl-sn-glycero-3-phospho]-glycerol(2-); 1,1',2,2'-tetra-(9Z,12Z)-octadecadienoyl cardiolipin(2-); CL(18:2(9Z,12Z)/18:2(9Z,12Z)/18:2(9Z,12Z)/18:2(9Z,12Z))(2-); bis{(2R)-2,3-bis[(9Z,12Z)-octadeca-9,12-dienoyloxy]propyl} 2-hydroxypropane-1,3-diyl bis(phosphate)

ChEBI 83581

Formed in:
- Linoleoyl-CoA + 1'-[1,2-di-(9Z,12Z-octadecadienoyl)-sn-glycero-3-phospho]-3'-[1-(9Z,12Z-octadecadienoyl)-sn-glycero-3-phospho]-glycerol <=> CoA + 1',3'-bis-[1,2-di-(9Z,12Z-octadecadienoyl)-sn-glycero-3-phospho]-glycerol (rxn51770)
- 1-16:0-2-18:2-phosphatidylcholine + 1'-[1,2-di-(9Z,12Z-octadecadienoyl)-sn-glycero-3-phospho]-3'-[1-(9Z,12Z-octadecadienoyl)-sn-glycero-3-phospho]-glycerol <=> 1-Palmitoylglycerophosphocholine + 1',3'-bis-[1,2-di-(9Z,12Z-octadecadienoyl)-sn-glycero-3-phospho]-glycerol (rxn51796)
- 1-16:0-2-18:2-phosphatidylcholine + 1'-[1,2-di-(9Z,12Z-octadecadienoyl)-sn-glycero-3-phospho]-3'-[2-(9Z,12Z-octadecadienoyl)-sn-glycero-3-phospho]-glycerol <=> 1-Palmitoylglycerophosphocholine + 1',3'-bis-[1,2-di-(9Z,12Z-octadecadienoyl)-sn-glycero-3-phospho]-glycerol (rxn51797)
- 1-16:0-2-18:2-phosphatidylethanolamine + a tri-(9Z,12Z-octadecadienoyl)-monolysocardiolipin <=> 1-16:0-lysoPE + 1',3'-bis-[1,2-di-(9Z,12Z-octadecadienoyl)-sn-glycero-3-phospho]-glycerol (rxn55774)
- 1,2-(9Z,12Z-octadecadienoyl)-sn-glycero-3-phosphocholine + 1'-[1,2-di-(9Z,12Z-octadecadienoyl)-sn-glycero-3-phospho]-3'-[1-(9Z,12Z-octadecadienoyl)-sn-glycero-3-phospho]-glycerol <=> 1-Linoleoylglycerophosphocholine + 1',3'-bis-[1,2-di-(9Z,12Z-octadecadienoyl)-sn-glycero-3-phospho]-glycerol (rxn56319)
Consumed in:
- 1',3'-bis-[1,2-di-(9Z,12Z-octadecadienoyl)-sn-glycero-3-phospho]-glycerol + 1'-[1-(9Z,12Z-octadecadienoyl)-2-(9Z-octadecenoyl)-sn-glycero-3-phospho]-3'-[1-(9Z,12Z-octadecadienoyl)-sn-glycero-3-phospho]-glycerol <=> 1'-[1,2-di-(9Z,12Z-octadecadienoyl)-sn-glycero-3-phospho]-3'-[1-(9Z,12Z-octadecadienoyl)-sn-glycero-3-phospho]-glycerol + 1'-[1,2-di-(9Z,12Z-octadecadienoyl)-sn-glycero-3-phospho]-3'-[1-(9Z,12Z-octadecadienoyl)-2-(9Z-octadecenoyl)-sn-glycero-3-phospho]-glycerol (rxn51798)
- H2O + 1',3'-bis-[1,2-di-(9Z,12Z-octadecadienoyl)-sn-glycero-3-phospho]-glycerol => H+ + Linoleate + 1'-[1,2-di-(9Z,12Z-octadecadienoyl)-sn-glycero-3-phospho]-3'-[1-(9Z,12Z-octadecadienoyl)-sn-glycero-3-phospho]-glycerol (rxn53363)
- 1-14:0-2-lysophosphatidylcholine + 1',3'-bis-[1,2-di-(9Z,12Z-octadecadienoyl)-sn-glycero-3-phospho]-glycerol <=> 1'-[1,2-di-(9Z,12Z-octadecadienoyl)-sn-glycero-3-phospho]-3'-[1-(9Z,12Z-octadecadienoyl)-sn-glycero-3-phospho]-glycerol + 1-tetradecanoyl-2-(9Z,12Z-octadecadienoyl)-sn-glycero-3-phosphocholine (rxn56327)
- 1-nonadecanoyl-sn-glycero-3-phosphocholine + 1',3'-bis-[1,2-di-(9Z,12Z-octadecadienoyl)-sn-glycero-3-phospho]-glycerol <=> 1-nonadecanoyl-2-(9Z,12Z-octadecadienoyl)-sn-glycero-3-phosphocholine + 1'-[1,2-di-(9Z,12Z-octadecadienoyl)-sn-glycero-3-phospho]-3'-[1-(9Z,12Z-octadecadienoyl)-sn-glycero-3-phospho]-glycerol (rxn56333)